A KEGG ortholog group

## Pathways
Epithelial cell signaling in Helicobacter pylori infection (map05120)

## Modules
Helicobacter pylori pathogenicity signature, cagA pathogenicity island (M00564)

## Functional classification
KEGG Orthology (KO) > Brite Hierarchies > Protein families: signaling and cellular processes > Secretion system
Secretion system > Type IV secretion system > Cag pathogenicity island (PAI) protein

This ortholog is cag pathogenicity island protein 24.
KEGG ortholog K12109
Symbol: cag24

## Cross-references
TC: 3.A.7.12.1

## References
Kutter S et al. Protein subassemblies of the Helicobacter pylori Cag type IV secretion system revealed by localization and interaction studies. J Bacteriol 190:2161-71 (2008) doi:10.1128/JB.01341-07
Fischer W et al. Systematic mutagenesis of the Helicobacter pylori cag pathogenicity island: essential genes for CagA translocation in host cells and induction of interleukin-8. Mol Microbiol 42:1337-48 (2001) doi:10.1046/j.1365-2958.2001.02714.x
